Pathway: D-tagatose 6-phosphate degradation
Organism: Salmonella choleraesuis (strain SC-B67)

Class: Carbohydrate metabolism

Sub-pathway: D-glyceraldehyde 3-phosphate and glycerone phosphate from D-tagatose 6-phosphate
Step 2 of 2: D-tagatose-1,6-bisphosphate aldolase subunit GatY, gene gatY (SCH_3197), UniProt Q57JK9, EC 4.1.2.40
  D-tagatofuranose 1,6-bisphosphate = D-glyceraldehyde 3-phosphate + dihydroxyacetone phosphate [RHEA:22948]
  Cofactors: Zn(2+)
  Evidence for the pathway: by sequence model
Step 2 of 2: D-tagatose-1,6-bisphosphate aldolase subunit GatZ, gene gatZ (SCH_3198), UniProt Q57JK8
  Function: Component of the tagatose-1,6-bisphosphate aldolase GatYZ that is required for full activity and stability of the Y subunit. Could have a chaperone-like function for the proper and stable folding of GatY. When expressed alone, GatZ does not show any aldolase activity. Is involved in the catabolism of galactitol.
  Evidence for the pathway: by sequence model
